D-fructose 6-phosphate(2-) (Homo sapiens): relations recorded in HumanCyc
Pathway Commons derived these pairs by rule from the database's reactions. Any PMIDs belong to those reactions, and may not test the pair.

D-fructose 6-phosphate(2-) is used to produce beta-D-fructofuranose 6-phosphate(2-).